Drug: Ceftizoxime (INN)
KEGG drug D07658

## Properties
* Formula: C13H13N5O5S2
* Exact mass: 383.0358
* Mol weight: 383.41

## Efficacy
* Antibacterial, Cell wall biosynthesis inhibitor

## Targets
* penicillin binding protein

## Pathways of the targets
* Peptidoglycan biosynthesis (ko00550)

## Metabolism
* Transporter: SLC22A8

## Class
* Antibacterial
* DG01710  beta-Lactam antibiotic
* DG01714  Cephalosporin skeleton group
* DG01488  Cephem
* DG01776  Third-generation cephalosporin
* DG01804  Oxyimino beta-lactam
* Transporter substrate
* DG02860  SLC22A8 substrate

## Classification
* Anatomical Therapeutic Chemical (ATC) classification > J ANTIINFECTIVES FOR SYSTEMIC USE > J01 ANTIBACTERIALS FOR SYSTEMIC USE > J01D OTHER BETA-LACTAM ANTIBACTERIALS > J01DD Third-generation cephalosporins > J01DD07 Ceftizoxime
* Drug groups > Antibacterial > DG01710  beta-Lactam antibiotic > DG01714  Cephalosporin skeleton group > DG01488  Cephem > DG00576  Ceftizoxime
* Drug groups > Antibacterial > DG01776  Third-generation cephalosporin > DG00576  Ceftizoxime
* Drug groups > Antibacterial > DG01804  Oxyimino beta-lactam > DG00576  Ceftizoxime
* Drug groups > Transporter substrate > DG02860  SLC22A8 substrate
* Antimicrobials > Antibacterials > Cell wall biosynthesis inhibitor, beta-lactam > Third-generation cephalosporin
* Drug metabolizing enzymes and transporters [br08309.html] > Drug transporters
* Prodrugs [br08324.html]

## Comment
* Same as: C06890
* ATC code: J01DD07
* Chemical structure group: DG00576
* Product (DG00576): D00923<JP>

## Cross-references
* CAS: 68401-81-0
* PubChem: 51091962
* ChEBI: 553473
* LigandBox: D07658
* J-GLOBAL: J37.178E
